Organism: Mus musculus
Assembly: Heterodimer

Components:
Itgb1 (Integrin beta-1, UniProt P09055), 1 copy
Itga11 (Integrin alpha-11, UniProt P61622), 1 copy

Evidence: biological system reconstruction evidence based on inference from background scientific knowledge used in manual assertion (ECO:0005547)
References: PMID 19693543, PMID 12297042

Complex: Integrin alpha11-beta1 complex
Complex Portal accession: CPX-3125
Also called: alpha-11/beta-1 integrin complex; α11β1 integrin complex

Cell adhesion, bi-directional signaling receptor which functions as a link between the extra-cellular matrix and the cytoskeleton. Receptor for collagen.

Properties: Heterodimer of an alpha and a beta subunit. The alpha subunit is composed of an heavy and a light chain linked by a disulfide bond. The ligand-binding site forms in a region at the intersection of the integrin alpha-chain beta-propeller and the betaI domain, with the alpha chain being central in determining ligand specificity.

Gene Ontology: integrin-mediated signaling pathway (GO:0007229); cell-matrix adhesion (GO:0007160); alpha11-beta1 integrin complex (GO:0034681); transmembrane signaling receptor activity (GO:0004888)